Adrenocorticotropic Hormone
Oncorhynchus mykiss, Comparative Toxicogenomics Database, MeSH D000324

Adrenocorticotropic Hormone results in increased expression of mRNA:
- CYP11A1, CYP11B1, STAR (PMID 16410306)

Interactions in context:
- beta-Naphthoflavone inhibits the reaction [Adrenocorticotropic Hormone results in increased expression of CYP11A1 mRNA] (PMID 16410306)
- Resveratrol inhibits the reaction [beta-Naphthoflavone inhibits the reaction [Adrenocorticotropic Hormone results in increased expression of CYP11A1 mRNA]] (PMID 16410306)
- beta-Naphthoflavone inhibits the reaction [Adrenocorticotropic Hormone results in increased expression of STAR mRNA] (PMID 16410306)
- Resveratrol inhibits the reaction [beta-Naphthoflavone inhibits the reaction [Adrenocorticotropic Hormone results in increased expression of STAR mRNA]] (PMID 16410306)
